HK1 (Homo sapiens): relations recorded in KEGG
The pairs below are inferred automatically from reactions and complexes. Any citations are for those, not for the pair itself.

HK1 catalyses a step that follows the step catalysed by ENTPD2; ENTPD3.
HK1 catalyses a step that precedes the step catalysed by CARNS1.